THAA1, Acyltransferase subfamily IIIa (MITE MITE0000136; uniprot UPI000A29E8C9)

Reaction 1: acetylation. Acetylates the intermediate in the thalianin pathway in Arabidopsis thaliana ssp. lyrata
  CC(C)=CCC/C(C)=C/C(=O)[C@H](O)[C@@H](C)[C@@]1(C)CCC2=C1[C@@H](O)C[C@H]1C(C)(C)[C@@H](O)CC[C@]21C => CC(=O)O[C@@H](C(=O)C=C(C)CCC=C(C)C)[C@@H](C)[C@@]1(C)CCC2=C1[C@@H](O)C[C@H]1C(C)(C)[C@@H](O)CC[C@]21C (Acetylates (-)-16-keto-3beta,7beta,15-thaliantriol to become (+)-3beta,7beta-dihydroxy-16-keto-thalian-15-yl acetate) [intermediate]
  reaction SMARTS: [#6:1]-[#6:2](=[#6:4]-[#6:5]-[#6:6]-[#6:7](=[#6:9]-[#6:10](-[#6@@:12](-[#6@:14](-[#6@@:16]1(-[#6:21]2-[#6@:22](-[#6:24]/[#6@@:25]3-[#6@@:33](/[#6:34])(-[#6:20]=2-[#6:19]-[#6:18]-1)-[#6:32]-[#6:31]-[#6@:29](/[#8:30])-[#6:26]-3(-[#6:28])-[#6:27])/[#8:23])/[#6:17])\[#6:15])\[#8:13])=[#8:11])-[#6:8])-[#6:3]>>[#6]-[#6](-[#8:13]\[#6@:12](-[#6@:14](-[#6@@:16]1(-[#6:21]2-[#6@:22](-[#6:24]/[#6@@:25]3-[#6@@:33](/[#6:34])(-[#6:20]=2-[#6:19]-[#6:18]-1)-[#6:32]-[#6:31]-[#6@:29](/[#8:30])-[#6:26]-3(-[#6:28])-[#6:27])/[#8:23])/[#6:17])\[#6:15])-[#6:10](-[#6:9]=[#6:7](-[#6:6]-[#6:5]-[#6:4]=[#6:2](-[#6:1])-[#6:3])-[#6:8])=[#8:11])=[#8]
  evidence: Heterologous expression; doi:10.1038/s41467-020-19153-6

References: doi:10.1038/s41467-020-19153-6